A compound

Properties
  Formula: C28H38N4O. C4H4O4
  Exact mass: 562.3155
  Mol weight: 562.70

This compound is Carpipramine maleate.
KEGG compound C12896

Comment
  Same as: D01449

Cross-references
  CAS: 100482-23-3
  PubChem: 583285
  ChEBI: 31361
  J-GLOBAL: J2.207.061D
